# DDX31 protein (gene DDX31, UniProt A6QP73, BMDBP01775)

Organism: Bos taurus
Type: enzyme
General function: Replication, recombination and repair

## Associated metabolites
trans-Aconitic acid